Secreted Heat Shock Protein-90 (Hsp90) in Wound Healing and Cancer
Secreted Heat Shock Protein-90 (Hsp90) in Wound Healing and Cancer. Wei Li, et al. Biochim Biophys Acta. ;1823(3):730-741. PMC3266443, Figure 3

(Upper part) Conventional growth factor-induced cell migration is sensitive to the anti-motility signal of TGFβ, which is abundantly present in wounded tissues or at tumor site. Unless mutations take place along the TGFβ signaling pathway, growth factors will not be able to be effective on the cells in vivo. (Lower part) eHsp90 is the first ligand-like peptide that is able to continue promoting cell migration in the presence of TGF-beta. The mechanism of action remains to be studied. This finding explains 1) why eHsp90 is more effective than growth factors in skin wound healing and 2) cancers without mutation in TGFβ signaling pathway progress.

Text mining of the figure suggests these Homo sapiens genes: FN1, TGFB3, TGFB2, TNFSF13B, LRP1, TGFB1
